Interplay between shrimp NFKB pathways and WSSV
The Two NF-κB Pathways Regulating Bacterial and WSSV Infection of Shrimp. Chaozheng Li, et al. Front Immunol. 2019;10:1785. PMC6683665, F5

Interplay between shrimp NF-κB pathways and WSSV. The activation of the NF-κB pathway can be hijacked by WSSV to favor its gene expression and genome replication. WSSV infection activates the host Toll pathway, which leads to the activation of Dorsal that translocates into the nucleus to induce viral-gene expression and promote viral-genome replication. A similar situation is observed for the IMD pathway. The activation of wsv069 mediated by the NF-κB pathways can in turn induce its own expression, which creates a self-regulatory loop. Such a positive-feedback loop amplifies the signaling extent to further activate other viral genes. Until now, after WSSV infection, the NF-κB pathways have been shown to be subject to numerous regulatory controls by both host factors—such as p53, miR1959, and HMGB—and viral factor, such as WSSV449, WSSV-miR-N13, and WSSV-miR-N23. However, the activation of the shrimp canonical NF-κB pathway can also lead to AMP expression, such as ALFs, which have strong antiviral activity against WSSV. Therefore, WSSV could have evolved some currently unknown strategies to attenuate the antiviral role of the host NF-κB pathway to instead engage its activation to favor viral pathogenesis.

Candidate Homo sapiens genes, from OCR of the figure and alias matching: TRAF6, MYD88, TAB2
